Organism: Homo sapiens
General function: Involved in calcium ion binding
Specific function: May be involved in the calcium-dependent regulation of rhodopsin phosphorylation. Binds two calcium ions
Domains: efhand (PF00036)

Associated metabolites:
Calcium

Gene Ontology:
Function: ion binding; binding; metal ion binding; calcium ion binding; cation binding

References:
PMID 14702039, PMID 15489334, PMID 8166736, PMID 9931466

Protein: Neuron-specific calcium-binding protein hippocalcin (gene HPCA, UniProt P84074, HMDBP07734, locus 1p35-p34.2); also called Calcium-binding protein BDR-2